Methoxsalen
Mus musculus, Comparative Toxicogenomics Database, MeSH D008730

Methoxsalen results in decreased activity of protein:
- Cyp1a1, Cyp1a2, Cyp1b1, Cyp2a4, Cyp2b10, Cyp2c29, Cyp2e1, Cyp3a11 (PMID 18420780)

Methoxsalen results in increased expression of protein:
- Cyp3a11, Slc22a1, Slc22a2, Slc22a5, Slc22a8 (PMID 22173200)

Methoxsalen results in increased expression of mRNA:
- Abcc4, Slc2a9 (PMID 22173200)

Methoxsalen results in decreased expression of protein:
- Slc22a6, Slc2a9 (PMID 22173200)

Methoxsalen affects the expression of protein:
- Abcc4 (PMID 22173200)

Methoxsalen results in decreased expression of mRNA:
- Slc22a2 (PMID 22173200)

Interactions in context:
- Methoxsalen inhibits the reaction [Tetrachlorodibenzodioxin promotes the reaction [AHR protein binds to CYP1A1 enhancer]] (PMID 7702611)
- Methoxsalen inhibits the reaction [Tetrachlorodibenzodioxin results in increased expression of and results in increased activity of CYP1A1 protein] (PMID 7702611)
- Methoxsalen inhibits the reaction [Tetrachlorodibenzodioxin results in increased expression of CYP1A1 mRNA] (PMID 7702611)

Effects on cell and tissue processes:
- Methoxsalen inhibits the reaction [Carbon Tetrachloride results in increased lipid oxidation], in Liver (PMID 3105541)
- Methoxsalen inhibits the reaction [Carbon Tetrachloride results in increased protein modification process], in Liver (PMID 3105541)
- Methoxsalen results in decreased xenobiotic metabolic process, in Liver (PMID 3105541)
- [Methoxsalen results in decreased xenobiotic metabolic process] which results in decreased chemical synthesis of Carbon Tetrachloride metabolite, in Liver (PMID 3105541)
